Ankrd11 mouse PMID:25413698
GO-CAM causal activity model. Organism: Mus musculus.
Gene products: Ankrd11

Activities:
1. activity of Ankrd11 [PMID 25413698]
   is causally upstream of or within protein catabolic process [PMID 25413698]
2. activity of Ankrd11 [PMID 25413698]
   is causally upstream of or within proteasomal protein catabolic process [PMID 25413698]
3. protein homodimerization activity, enabled by Ankrd11 [PMID 25413698]